Left side:
- CTP [CTP(4−)]: CHEBI:37563; formula C9H12N3O14P3, charge -4; SMILES Nc1ccn([C@@H]2O[C@H](COP(=O)([O-])OP(=O)([O-])OP(=O)([O-])[O-])[C@@H](O)[C@H]2O)c(=O)n1
- AH2 [hydrogen donor]: CHEBI:17499; formula H2R, charge 0; SMILES [H]*[H]
- S-adenosyl-L-methionine [S-adenosyl-L-methionine zwitterion]: CHEBI:59789; formula C15H23N6O5S, charge 1; SMILES C[S+](CC[C@H]([NH3+])C(=O)[O-])C[C@H]1O[C@@H](n2cnc3c(N)ncnc32)[C@H](O)[C@@H]1O
Right side:
- 3'-deoxy-3',4'-didehydro-CTP [3'-deoxy-3',4'-didehydro-CTP(4−)]: CHEBI:166821; formula C9H10N3O13P3, charge -4; SMILES Nc1ccn([C@@H]2OC(COP(=O)([O-])OP(=O)([O-])OP(=O)([O-])[O-])=C[C@H]2O)c(=O)n1
- 5'-deoxyadenosine: CHEBI:17319; formula C10H13N5O3, charge 0; SMILES C[C@H]1O[C@@H](n2cnc3c(N)ncnc32)[C@H](O)[C@@H]1O
- L-methionine [L-methionine zwitterion]: CHEBI:57844; formula C5H11NO2S, charge 0; SMILES CSCC[C@H]([NH3+])C(=O)[O-]
- A [hydrogen acceptor]: CHEBI:13193; formula R, charge 0; SMILES *
- H2O [water]: CHEBI:15377; formula H2O, charge 0; SMILES O
- H(+) [hydron]: CHEBI:15378; formula H, charge 1; SMILES [H+]
Reaction SMILES (left to right): NC1=NC(=O)N([C@@H]2O[C@H](COP(=O)([O-])OP(=O)([O-])OP(=O)([O-])[O-])[C@@H](O)[C@H]2O)C=C1.[H]*[H].C[S+](CC[C@H]([NH3+])C(=O)[O-])C[C@H]1O[C@@H](N2C=NC3=C2N=CN=C3N)[C@H](O)[C@@H]1O>>NC1=NC(=O)N([C@@H]2OC(COP(=O)([O-])OP(=O)([O-])OP(=O)([O-])[O-])=C[C@H]2O)C=C1.C[C@H]1O[C@@H](N2C=NC3=C(N)N=CN=C32)[C@H](O)[C@@H]1O.CSCC[C@H]([NH3+])C(=O)[O-].*.[H]O[H].[H+]
Status: approved, chemically balanced.

Enzymes curated in Swiss-Prot (10 proteins, 10 organisms):
- Homo sapiens (Human): RSAD2, S-adenosylmethionine-dependent nucleotide dehydratase RSAD2 (Q8WXG1; experimental; PMID:29925952, PMID:30872404)
- Psychrobacter lutiphocae (strain DSM 21542 / CCUG 56590 / IMMIB L-1110): vip8, S-adenosylmethionine-dependent nucleotide dehydratase (P0DW49; physiological direction left-to-right; experimental; PMID:32937646)
- Selenomonas ruminantium: vip6, S-adenosylmethionine-dependent nucleotide dehydratase (A0A1H0NKS3; physiological direction left-to-right; experimental; PMID:32937646)
- Bos taurus (Bovine): RSAD2, S-adenosylmethionine-dependent nucleotide dehydratase RSAD2 (Q2HJF9; by similarity)
- Mus musculus (Mouse): Rsad2, S-adenosylmethionine-dependent nucleotide dehydratase RSAD2 (Q8CBB9; by similarity)
- Pongo abelii (Sumatran orangutan) (Pongo pygmaeus abelii): RSAD2, S-adenosylmethionine-dependent nucleotide dehydratase RSAD2 (Q5RCW8; by similarity)
- Pseudoalteromonas ulvae: vip58, S-adenosylmethionine-dependent nucleotide dehydratase (A0A244CMP0; physiological direction left-to-right; curator inference; PMID:32937646)
- Rattus norvegicus (Rat): Rsad2, S-adenosylmethionine-dependent nucleotide dehydratase RSAD2 (O70600; by similarity)
- Sus scrofa (Pig): RSAD2, S-adenosylmethionine-dependent nucleotide dehydratase RSAD2 (Q9MZU4; by similarity)
- Thermoplasmatales archaeon (strain ISO4-H5): vip50, S-adenosylmethionine-dependent nucleotide dehydratase (A0A110A2W7; curator inference; PMID:32937646)

Literature: PMID:29925952, PMID:32937646

These participants make up RHEA:65944: CTP + AH2 + S-adenosyl-L-methionine = 3'-deoxy-3',4'-didehydro-CTP + 5'-deoxyadenosine + L-methionine + A + H2O + H(+)
